A KEGG ortholog group

Functional classification:
KEGG Orthology (KO) > Not Included in Pathway or Brite > Unclassified: metabolism > Enzymes with EC numbers
Enzymes > 1. Oxidoreductases > 1.1  Acting on the CH-OH group of donors > 1.1.1  With NAD+ or NADP+ as acceptor > 1.1.1.108  carnitine 3-dehydrogenase
Enzymes > 3. Hydrolases > 3.1  Acting on ester bonds > 3.1.2  Thioester hydrolases > 3.1.2.33  betainyl-CoA thioesterase

The ortholog described above: carnitine 3-dehydrogenase / betainyl-CoA thioesterase
KEGG ortholog K27497
EC: 1.1.1.108, 3.1.2.33

Cross-references:
COG: COG1250 COG0824
GO: 0047728

References:
Bazire P et al. Characterization of l-Carnitine Metabolism in Sinorhizobium meliloti. J Bacteriol 201:JB.00772-18 (2019) PMID:30670548
